CEP135
Organism: Homo sapiens
Identifier: Q66GS9
Protein name: Centrosomal protein of 135 kDa

Regulation collected from pathway and interaction resources:
CTCF (Transcriptional repressor CTCF) induces transcription of CEP135 [ARACNe-GTEx, DoRothEA-A, ENCODE-proximal, HOCOMOCO, JASPAR, ORegAnno, PAZAR, DoRothEA confidence A; PMID 22951020]
FOXP3 (Forkhead box protein P3) regulates transcription of CEP135 [HTRIdb; PMID 20554955]
hsa-miR-26b* targets the mRNA of CEP135 [miRTarBase; PMID 36820950]
Binding partners, no direction known: MAPRE1 [HINT, Wang; PMID 26638075, 35271311]; SMAD9 [HPRD, SPIKE; PMID 15231748]; WRAP73 [HINT, IntAct, SPIKE; PMID 17353931, 26496610, 26638075, 33961781, 35709258, 17145710]

Intercellular roles and location: intracellular
NetPath pathways: Thymic stromal lymphopoietin (TSLP)